Relations of Homo sapiens choline phosphate(1-) in Recon X, through Pathway Commons
These relations were computed from reaction records, so a cited paper may support only one of the underlying steps.

choline phosphate(1-) is produced from N,N-dimethylethanolamine phosphate [PMID 2403362]; S-adenosyl-L-methionine [PMID 2403362]; choline; sphingomyelin d18:1(1+) [PMID 10823942]; sphingosine-1-phosphocholine [PMID 9972865, 12069827].
choline phosphate(1-) is used to produce CDP-choline; N,N-dimethylethanolamine phosphate [PMID 2403362]; S-adenosyl-L-methionine [PMID 2403362]; choline [PMID 15175005].
choline phosphate(1-) reacts with CTP(4-); S-adenosyl-L-homocysteine [PMID 2403362].